2-Caffeoylisocitrate
KEGG compound C02927
Also called: (E)-Caffeoylisocitrate

[Properties]
  Formula: C15H14O10
  Exact mass: 354.0587
  Mol weight: 354.26

[Reactions]
  Caffeoyl-CoA + Isocitrate <=> CoA + 2-Caffeoylisocitrate (R01946, EC 2.3.1.126)

[Cross-references]
  PubChem: 5849
  ChEBI: 16166 176358
  NIKKAJI: J2.673.752D
